Possible Homo sapiens genes, matched automatically to the figure's text: MSH6, PCNA, PMS1, EXO1

Caption: Mutations in MMR genes either inhibit (red) or impair (yellow) common steps in Exo1-independent or Exo1-dependent MMR as well as steps that are specific to Exo1-independent MMR. Recognition of mispairs by Msh2-Msh6 and recruitment of Mlh1-Pms1 by Msh2-Msh6 are steps common to both MMR pathways and are required for the formation of the Mlh1-Pms1 foci MMR intermediates. At least an initial PCNA-activated endonuclease cleavage event by Mlh1-Pms1 is required for both downstream pathways. The activating PCNA could either be retained on the newly replicated DNA or loaded at a nick by RFC (; ). When the Exo1-dependent pathway is inactivated, mutations that partially reduce the activation of Mlh1-Pms1, including mutations that disrupt the localization of PCNA by Msh2-Msh6, cause large increases in mutation rates due to a potential requirement for multiple cleavage events by Mlh1-Pms1. When the Exo1-dependent pathway is functional, mutations that partially reduce the activation of Mlh1-Pms1 cause much smaller increases in mutation rates because the Exo1-dependent pathway may not require multiple cleavage events by Mlh1-Pms1. Although loss of the Exo1-independent pathway only causes a minor increase in mutation rates in the presence of Exo1, loss of this pathway causes increased Mlh1-Pms1 foci, suggesting that the Exo1-dependent pathway has slower kinetics of processing MMR intermediates when activation of Mlh1-Pms1 is partially reduced. Because both leading and lagging strand replication leave nicks in the DNA as well as sites where PCNA might remain after completion of DNA synthesis (Discussed in ()). The repair of both leading and lagging strands generated during DNA replication seems likely to involve similar mechanisms.
Paper: PCNA and Msh2-Msh6 Activate an Mlh1-Pms1 Endonuclease Pathway Required for Exo1-independent Mismatch Repair. Eva M. Goellner, et al. Mol Cell. ;55(2):291-304. PMC4113420, F4
Pathway figure: PCNA and Msh2-Msh6 Activate an Mlh1-Pms1 Endonuclease Pathway Required for Exo1-independent Mismatch Repair
